# peptide pheromone BlpC
KEGG ortholog K20343
Symbol: blpC

[Pathways]
* Quorum sensing (map02024)

[References]
* Son MR et al. Conserved mutations in the pneumococcal bacteriocin transporter gene, blpA, result in a complex population consisting of producers and cheaters. MBio 2:e00179-11 (2011) PMID:21896678
